Fig5Bup.ode (SBML model, repository matthiaskoenig/sbmlutils)

XPP model
This model was converted from XPP ode format to SBML using sbmlutils-0.1.5a6.
# Kuznetsova and Deth, JCN, 2007 # 100-cell model: 80 E cells (Ve1, Ve2, ...Ve8) and 20 I (Vi1, Vi2) cells # all to all reciprocally connected # variables: V-voltage, R-K channel, C-Ca channel, H- Ca dependent K chanel, S,F - synapse
init Ve[1...5]=-0.75 init Ve[6...10]=-0.71 init Ve[11...15]=-0.73 init Ve[16...25]=-0.72 init Ve[26...30]=-0.735 init Ve[31...40]=-0.715 init Ve[41...45]=-0.737 init Ve[46...50]=-0.718 init Ve[51...60]=-0.728 init Ve[61...70]=-0.74 init Ve[71...75]=-0.726 init Ve[76...80]=-0.713 init Vi[1...6]=-0.742 init Vi[7...12]=-0.714 init Vi[13...20]=-0.728 init Re[1...80]=0.26 init Ce[1...80]=0.1 init He[1...80]=0.1 init Ri[1...20]=0.26 init Ci[1...20]=0.1
par Ie=0.6 #continuos input in all E cells, canceled in I cells par GCe=0.1, GCi=0.25 par GHe=4.0
par TRe[1...2]=4 par TRe[3...4]=4.1 par TRe[5...6]=4.3 par TRe[7...8]=4.1 par TRe[9...10]=4.2 par TRe[11...12]=4.35 par TRe[13...14]=4.4 par TRe[15...16]=4.05 par TRe[17...18]=4.1 par TRe[19...20]=4.2 par TRe[21...22]=4.4 par TRe[23...24]=4.35 par TRe[25...26]=4.25 par TRe[27...28]=4.15 par TRe[29...30]=4.05 par TRe[31...32]=4.08 par TRe[33...34]=4.18 par TRe[35...36]=4.28 par TRe[37...38]=4.38 par TRe[39...40]=4.33 par TRe[41...42]=4.23 par TRe[43...44]=4.22 par TRe[45...46]=4.13 par TRe[47...48]=4.03 par TRe[49...50]=4.14 par TRe[51...52]=4.24 par TRe[53...54]=4.34 par TRe[55...56]=4.37 par TRe[57...58]=4.27 par TRe[59...60]=4.17 par TRe[61...62]=4.07 par TRe[63...64]=4.08 par TRe[65...66]=4.38 par TRe[67...68]=4.205 par TRe[69...70]=4.26 par TRe[71...72]=4.36 par TRe[73...74]=4.16 par TRe[75...76]=4.12 par TRe[77...78]=4.26 par TRe[79...80]=4.18
# this is time constant for K channel in E cells, it is varied from 6 to 2
par GSee=0.07595 #6/79 par GSei=0.15 #6/40 par GSi=0.15789 #3/19=0.15789 #from I to E and I to I
par TRi[1..20]=1.5 # the same for in I cells, usualy it is not varied
par TSe=2., TSi=8. #par ESe=0, ESi=-0.75 #excit=0 inhib=-0.75 par W=-0.1
AlE=Se1+Se2+Se3+Se4+Se5+Se6+Se7+Se8+Se9+Se10+Se11+Se12+Se13+Se14+Se15+Se16+Se17+Se18+Se19+Se20 \\ +Se21+Se22+Se23+Se24+Se25+Se26+Se27+Se28+Se29+Se30+Se31+Se32+Se33+Se34+Se35+Se36+Se37+Se38+Se39+Se40 \\ +Se41+Se42+Se43+Se44+Se45+Se46+Se47+Se48+Se49+Se50+Se51+Se52+Se53+Se54+Se55+Se56+Se57+Se58+Se59+Se60 \\ +Se61+Se62+Se63+Se64+Se65+Se66+Se67+Se68+Se69+Se70+Se71+Se72+Se73+Se74+Se75+Se76+Se77+Se78+Se79+Se80
AlI=Si1+Si2+Si3+Si4+Si5+Si6+Si7+Si8+Si9+Si10+Si11+Si12+Si13+Si14+Si15+Si16+Si17+Si18+Si19+Si20
Fe[1..80]'=(1./TSe)*(-Fe[j]+heav(Ve[j]-W)) Se[1..80]'=(1./TSe)*(-Se[j]+Fe[j])
Fi[1..20]'=(1./TSi)*(-Fi[j]+heav(Vi[j]-W)) Si[1..20]'=(1./TSi)*(-Si[j]+Fi[j])
Ve[1..80]'=-Minf(Ve[j])*(Ve[j]-0.5)-26.*Re[j]*(Ve[j]+0.95)-GCe*Ce[j]*(Ve[j]-1.2)-GHe*He[j]*(Ve[j]+0.95)-GSi*(Ve[j]+0.75)*AlI-GSee*(Ve[j]+0.0)*(AlE-Se[j])+Ie Re[1..80]'=(1./TRe[j])*(-Re[j]+Rinf(Ve[j])) Ce[1..80]'=(1./14.)*(-Ce[j]+Cinf(Ve[j])) He[1..80]'=(1./45.)*(-He[j]+3.*Ce[j])
Vi[1..20]'=-Minf(Vi[j])*(Vi[j]-0.5)-26.*Ri[j]*(Vi[j]+0.95)-GCi*Ci[j]*(Vi[j]-1.2)-GSi*(Vi[j]+0.75)*(AlI-Si[j])-GSei*(Vi[j]+0.0)*AlE Ri[1..20]'=(1./TRi[j])*(-Ri[j]+Rinf(Vi[j])) Ci[1..20]'=(1./14.)*(-Ci[j]+Cinf(Vi[j]))
Cinf(V)=8.*(V+0.725)^2 Minf(V)=17.8+47.6*V+33.8*V*V Rinf(V)=1.24+3.7*V+3.2*V*V
aux n=(Ve1+Ve2+Ve3+Ve4+Ve5+Ve6+Ve7+Ve8+Ve9+Ve10+Ve11+Ve12+Ve13+Ve14+Ve15+Ve16+Ve17+Ve18+Ve19+Ve20\\ +Ve21+Ve22+Ve23+Ve24+Ve25+Ve26+Ve27+Ve28+Ve29+Ve30+Ve31+Ve32+Ve33+Ve34+Ve35+Ve36+Ve37+Ve38+Ve39+Ve40\\ +Ve41+Ve42+Ve43+Ve44+Ve45+Ve46+Ve47+Ve48+Ve49+Ve50+Ve51+Ve52+Ve53+Ve54+Ve55+Ve56+Ve57+Ve58+Ve59+Ve60\\ +Ve61+Ve62+Ve63+Ve64+Ve65+Ve66+Ve67+Ve68+Ve69+Ve70+Ve71+Ve72+Ve73+Ve74+Ve75+Ve76+Ve77+Ve78+Ve79+Ve80)/80.
#if(Ve1-W>0)then(Q(Ve1-W)=1)else(Q(Ve1-W)=0)
@ METHOD=stiff, TOLERANCE=.00001 @ MAXSTOR=400000, TOTAL=1000, XP=t,YP=n, BELL=0 @ xmin=0.0,xmax=1000,ymin=-1,ymax=0.5 @ DT=0.01, xlo=0.0,ylo=-1.0,xhi=1000,yhi=0.5,bound=30000
done
This file has been produced by sbmlutils.
Copyright © 2017 Matthias Koenig
Redistribution and use of any part of this model, with or without modification, are permitted provided that the following conditions are met:
Redistributions of this SBML file must retain the above copyright notice, this list of conditions and the following disclaimer.
Redistributions in a different form must reproduce the above copyright notice, this list of conditions and the following disclaimer in the documentation and/or other materials provided with the distribution.


Rules and equations
- AlE = Se1 + Se2 + Se3 + Se4 + Se5 + Se6 + Se7 + Se8 + Se9 + Se10 + Se11 + Se12 + Se13 + Se14 + Se15 + Se16 + Se17 + Se18 + Se19 + Se20 + Se21 + Se22 + Se23 + Se24 + Se25 + Se26 + Se27 + Se28 + Se29 + Se30 + Se31 + Se32 + Se33 + Se34 + Se35 + Se36 + Se37 + Se38 + Se39 + Se40 + Se41 + Se42 + Se43 + Se44 + Se45 + Se46 + Se47 + Se48 + Se49 + Se50 + Se51 + Se52 + Se53 + Se54 + Se55 + Se56 + Se57 + Se58 + Se59 + Se60 + Se61 + Se62 + Se63 + Se64 + Se65 + Se66 + Se67 + Se68 + Se69 + Se70 + Se71 + Se72 + Se73 + Se74 + Se75 + Se76 + Se77 + Se78 + Se79 + Se80
- AlI = Si1 + Si2 + Si3 + Si4 + Si5 + Si6 + Si7 + Si8 + Si9 + Si10 + Si11 + Si12 + Si13 + Si14 + Si15 + Si16 + Si17 + Si18 + Si19 + Si20
- (variable not named in the file) = 8 * (V + 0.725)^2
- (variable not named in the file) = 17.8 + 47.6 * V + 33.8 * V * V
- (variable not named in the file) = 1.24 + 3.7 * V + 3.2 * V * V
- n = (Ve1 + Ve2 + Ve3 + Ve4 + Ve5 + Ve6 + Ve7 + Ve8 + Ve9 + Ve10 + Ve11 + Ve12 + Ve13 + Ve14 + Ve15 + Ve16 + Ve17 + Ve18 + Ve19 + Ve20 + Ve21 + Ve22 + Ve23 + Ve24 + Ve25 + Ve26 + Ve27 + Ve28 + Ve29 + Ve30 + Ve31 + Ve32 + Ve33 + Ve34 + Ve35 + Ve36 + Ve37 + Ve38 + Ve39 + Ve40 + Ve41 + Ve42 + Ve43 + Ve44 + Ve45 + Ve46 + Ve47 + Ve48 + Ve49 + Ve50 + Ve51 + Ve52 + Ve53 + Ve54 + Ve55 + Ve56 + Ve57 + Ve58 + Ve59 + Ve60 + Ve61 + Ve62 + Ve63 + Ve64 + Ve65 + Ve66 + Ve67 + Ve68 + Ve69 + Ve70 + Ve71 + Ve72 + Ve73 + Ve74 + Ve75 + Ve76 + Ve77 + Ve78 + Ve79 + Ve80) / 80

Functions
- max(x, y) = {x if x > y; otherwise y}
- min(x, y) = {x if x < y; otherwise y}
- heav(x) = {0 if x < 0; 0.5 if x = 0; 1 if x > 0}

Parameters
Ie = 0.6; GCe = 0.1; GCi = 0.25; GHe = 4; GSee = 0.07595; GSei = 0.15; GSi = 0.15789; TSe = 2; TSi = 8; W = -0.1